EC 2.1.3.2, aspartate carbamoyltransferase (SABIO-RK enzyme)
Other names: carbamoyl-phosphate:L-aspartate carbamoyltransferase; carbamylaspartotranskinase; aspartate transcarbamylase; aspartate carbamyltransferase; aspartic acid transcarbamoylase; aspartic carbamyltransferase; aspartic transcarbamylase; carbamylaspartotranskinase; L-aspartate transcarbamoylase; L-aspartate transcarbamylase; carbamoylaspartotranskinase; aspartate transcarbamylase; aspartate transcarbamoylase; ATCase
Class: Transferases > Transferring one-carbon groups > Carboxyl- and carbamoyltransferases

Reactions measured:
- L-Aspartate + Carbamoyl phosphate <-> Phosphate + N-Carbamoyl-L-aspartate
- L-Aspartate + N-Methylcarbamoyl phosphate <-> Phosphate + N-Methylcarbamoyl-L-aspartate
- L-Aspartate + Acetyl phosphate <-> Phosphate + N-Acetyl-L-aspartate